Effects induced by l-dopa in the striatal MSNs of the direct pathway
Effects of a combination treatment of KD5040 and L-dopa in a mouse model of Parkinson’s disease. Sora Ahn, et al. BMC Complement Altern Med. 2017;17:220. PMC5395961, F13

Effects induced by l-dopa in the striatal MSNs of the direct pathway. a MPTP plus a high dose of L-dopa (20 mg/kg) not only replaced dopamine in terms of excessive concentrations but also overactivated the D1 receptor to cause hyperactivity in the direct striatonigral pathway. b Combination treatment resulted in a significant normalization of the D1 pathway, resulting in antidyskinetic effects. MSNs: medium spiny neurons
